EC 2.4.1.102: beta-1,3-galactosyl-O-glycosyl-glycoprotein beta-1,6-N-acetylglucosaminyltransferase (BRENDA) (part 1 of 5)
Reaction: UDP-N-acetyl-alpha-D-glucosamine + beta-D-galactosyl-(1->3)-N-acetyl-alpha-D-galactosaminyl-R = UDP + beta-D-galactosyl-(1->3)-[N-acetyl-beta-D-glucosaminyl-(1->6)]-N-acetyl-alpha-D-galactosaminyl-R
Class: Transferases > Glycosyltransferases > Hexosyltransferases
Synonyms: acetylglucosaminyltransferase, uridine diphosphoacetylglucosamine-mucin beta-(1-6)-, acetylglucosaminyltransferase, uridine diphosphoacetylglucosamine-mucin beta-(1-6)-, A, bC2GnT-M, beta-1,6-N-acetylglucosaminyltransferase, beta1,6-N-acetylglucosaminyltransferase, beta6-N-acetylglucosaminyltransferase, C2 beta6GnT1, C2GlcNAcT-I, C2GlcNAcT-II, C2GlcNAcT-III, C2GnT, C2GnT-1, C2GnT-I, C2GnT-L, c2GnT-M, C2GnT1, C2GnT2, C2GnT3, C4GnT, core 2 acetylglucosaminyltransferase, core 2 beta-1, 6-N-acetylglucosaminyltransferase-1, core 2 beta-1,6 N-acetylglucosaminyltransferase, core 2 beta-1,6-N-acetylglucosaminyltransferase, core 2 beta1,6 N-acetylglucosaminyltransferase, core 2 beta1,6 N-acetylglucosaminyltransferase-I, core 2 beta1,6-N-acetyl-glycosaminyltransferase, core 2 beta1,6-N-acetylglucosaminyl transferase 1, core 2 beta1,6-N-acetylglucosaminyltransferase, core 2 beta1,6-N-acetylglucosaminyltransferase I, core 2 beta6-GlcNAc-transferase, core 2 beta6-N-acetylglucosaminyltransferase, core 2 GlcNAc-T, core 2 N-acetylglucosaminyltransferase, Core 2 N-acetylglucosaminyltransferase 2/M, core 2 N-acetylglucosaminyltransferase M, core 2 N-acetylglucosaminyltransferase-1, core 2 N-acetylglucosaminyltransferase-M, core 2 protein beta-1,6-N-acetylglucosaminyltransferase-mucin type, core 2beta 1,6 N-acetylglucosaminyltransferase, core 6-beta-GlcNAc-T, core 6-beta-GlcNAc-transferase A, core2 1-6-N-glucosaminyltransferase-I, core2 beta(1,6)-N-acetyglucosaminyltransferase-I, core2 beta-1,6-N-acetylglucosaminyltransferase, core2 beta-1,6-N-acetylglucosaminyltransferase-1, core2GnT, GCNT1, gcnt3, gcnt4, More, mucin-type core 2 1,6-N-acetylglucosaminyltransferase enzyme, mucus-type core 2 beta1,6 N-acetylglucosaminyltransferase, O-glycosyl-oligosaccharide-glycoprotein N-acetylglucosaminyltransferase I, uridine diphosphoacetylglucosamine-mucin beta-(1-6)-acetylglucosaminyltransferase, uridine diphosphoacetylglucosamine-mucin beta-(1-6)-acetylglucosaminyltransferase A
KEGG pathways: Mucin type O-glycan biosynthesis
MetaCyc pathways: mucin core 1 and core 2 O-glycosylation; mucin core 3 and core 4 O-glycosylation

Protein in Homo sapiens: studied in [Schachter 1989, Higgins 1991, Kuhns 1993, Vavasseur 1995, Toki 1994, Toki 1997, Nakamura 1998, Beum 1999, Brockhausen 1991a, Brockhausen 1991b, Beum 2005, Yang 2003, Prorok-Hamon 2005, Ben-Mahmud 2006, Hagisawa 2005, Falkenberg 2007, Kikuchi 2005, Valenzuela 2007, Julien 2007, Brockhausen 2009, Hatakeyama 2010, Kojima 2015]; GCNT3 (O95395), GCNT1 (Q02742), GCNT4 (Q9P109) (GCNT3 (O95395): isozyme 2; GCNT1 (Q02742): isozyme 1; GCNT4 (Q9P109): isozyme 3) [Schwientek 2000]; GCNT1 (Q02742) [Sato 2016, Mardahl 2016]; GCNT3 (O95395) [Rao 2016, Petrosyan 2015, Tseng 2017, Sumardika 2018, Fernandez 2018, Liu 2020]; GCNT3 (O95395) (gene GCNT3) [Gonzalez-Vallinas 2015]; gene GCNT2 [Miyamoto 2013]; GCNT1 (Q02742) (gene GCNT1) [Liu 2015]
Natural substrates and products in Homo sapiens: overview: structure of O-glycans [Schachter 1989]; UDP-N-acetyl-D-glucosamine + beta-D-galactosyl-1,3-N-acetyl-D-galactosaminyl-R -> UDP + beta-D-galactosyl-1,3-(N-acetyl-beta-D-glucosaminyl-1,6)-N-acetyl-D-galactosaminyl-R (involved in biosynthesis of O-glycans core class 2) [Schachter 1989, Kuhns 1993]; UDP-N-acetyl-D-glucosamine + beta-D-galactosyl-1,3-N-acetyl-D-galactosaminyl-R -> UDP + beta-D-galactosyl-1,3-(N-acetyl-beta-D-glucosaminyl-1,6)-N-acetyl-D-galactosaminyl-R (involved in mucin oligosaccharide biosynthesis) [Schachter 1989]; patients with Wiskott-Aldrich-Syndrome show an altered enzyme activity and inversed enzyme stimulation in T cells, enzyme activity in platelets is 3fold higher compared to normal organisms [Higgins 1991]; enzyme activity is increased in patients with chronic myelogenous leukemia CML or acute myeloid leukemia AML [Kuhns 1993, Toki 1994]; M isoform is upregulated by both all-trans retinoic acid and by IL-4/13. L-isoform is moderately upregulated by IL-4/13 but not by all-trans retinoic acid [Beum 2005]; key enzyme for the biosynthesis of sialyl-Lewis x determinants on selectin ligands [Prorok-Hamon 2005]; glucose levels, plasma TNF-alpha nd core 2 GlcNAc-T activity are functionally linked with dabetic retinopathy [Ben-Mahmud 2006]; transcription of core 2 beta1,6 N-acetylglucosaminyltransferase-I is controlled by Sp1 in lymphocytes and epithelial cells [Falkenberg 2007]; C2GnT-1 regulates selectin ligand expression. Downregulation of the selectin ligand expression level inhibits tissue infiltration of BCP-leukemia cells [Kikuchi 2005]
Substrates and products in Homo sapiens: no substrate: galactosyl-beta-1,3-N-acetyl-D-galactosamine [Schachter 1989]; UDP-N-acetyl-alpha-D-glucosamine + porcine submaxillary mucin polypeptide -> ? [Schachter 1989]; UDP-N-acetyl-D-glucosamine + beta-D-galactosyl-1,3-N-acetyl-D-galactosamine -> UDP + beta-D-galactosyl-1,3-(N-acetyl-beta-D-glucosaminyl-1,6)-N-acetyl-D-galactosamine [Schachter 1989]; UDP-N-acetyl-D-glucosamine + beta-D-galactosyl-1,3-N-acetyl-D-galactosaminyl-benzyl -> UDP + beta-D-galactosyl-1,3-(N-acetyl-beta-D-glucosaminyl-1,6)-N-acetyl-D-galactosaminyl-benzyl [Schachter 1989, Beum 1999, Brockhausen 1991a, Brockhausen 1991b]; UDP-N-acetyl-D-glucosamine + beta-D-galactosyl-1,3-N-acetyl-D-galactosaminyl-methyl -> UDP + beta-D-galactosyl-1,3-(N-acetyl-beta-D-glucosaminyl-1,6)-N-acetyl-D-galactosaminyl-methyl [Schachter 1989]; UDP-N-acetyl-D-glucosamine + beta-D-galactosyl-1,3-N-acetyl-D-galactosaminyl-o-nitrophenyl -> UDP + beta-D-galactosyl-1,3-(N-acetyl-beta-D-glucosaminyl-1,6)-N-acetyl-D-galactosaminyl-o-nitrophenyl [Schachter 1989, Kuhns 1993]; UDP-N-acetyl-D-glucosamine + beta-D-galactosyl-1,3-N-acetyl-D-galactosaminyl-p-nitrophenyl -> UDP + beta-D-galactosyl-1,3-(N-acetyl-beta-D-glucosaminyl-1,6)-N-acetyl-D-galactosaminyl-p-nitrophenyl [Schachter 1989, Kuhns 1993, Schwientek 2000, Brockhausen 1991a]; UDP-N-acetyl-D-glucosamine + beta-D-galactosyl-1,3-N-acetyl-D-galactosaminyl-phenyl -> UDP + beta-D-galactosyl-1,3-(N-acetyl-beta-D-glucosaminyl-1,6)-N-acetyl-D-galactosaminyl-phenyl [Schachter 1989, Kuhns 1993]; UDP-N-acetyl-D-glucosamine + beta-D-galactosyl-1,3-N-acetyl-D-galactosaminyl-R -> UDP + beta-D-galactosyl-1,3-(N-acetyl-beta-D-glucosaminyl-1,6)-N-acetyl-D-galactosaminyl-R (i.e. core class 1, R: polypeptide; product: i.e. core class 2) [Schachter 1989, Schwientek 2000]; UDP-N-acetyl-D-glucosamine + fucosyl-alpha-1,2-galactosyl-beta-1,3-N-acetyl-D-galactosaminyl-R -> UDP + fucosyl-alpha-1,2-galactosyl-beta-1,3-(N-acetyl-beta-D-glucosaminyl-1,6)-N-acetyl-D-galactosaminyl-R (low activity) [Schachter 1989]; UDP-N-acetyl-D-glucosamine + N-acetylgalactosaminyl-Ser(Thr)-mucin -> ? [Schachter 1989]; UDP-N-acetyl-D-glucosamine + submaxillary mucin polypeptide -> ? (porcine acceptor substrate) [Schachter 1989]; UDP-N-acetyl-D-glucosamine + beta-D-galactosyl-1,3-N-acetyl-D-galactosaminyl-R -> UDP + beta-D-galactosyl-1,3-(N-acetyl-beta-D-glucosaminyl-1,6)-N-acetyl-D-galactosaminyl-R [Higgins 1991, Vavasseur 1995, Brockhausen 1991b]; UDP-N-acetyl-alpha-D-glucosamine + beta-D-galactosyl-1,3-N-acetyl-alpha-D-galactosaminyl-benzyl -> UDP + beta-D-galactosyl-1,3-(N-acetyl-beta-D-glucosaminyl-1,6)-N-acetyl-D- galactosaminyl-benzyl [Kuhns 1993]
Substrates and products in Homo sapiens: UDP-N-acetyl-D-glucosamine + 3-deoxy-beta-D-galactosyl-1,3-N-acetyl-D-galactosaminyl-benzyl -> UDP + 3-deoxy-beta-D-galactosyl-1,3-(N-acetyl-beta-D-glucosaminyl-1,6)-N-acetyl-D-galactosaminyl-benzyl [Kuhns 1993]; UDP-N-acetyl-D-glucosamine + 4-deoxy-beta-D-galactosyl-1,3-N-acetyl-D-galactosaminyl-benzyl -> UDP + 4-deoxy-beta-D-galactosyl-1,3-(N-acetyl-beta-D-glucosaminyl-1,6)-N-acetyl-D-galactosaminyl-benzyl [Kuhns 1993]; UDP-N-acetyl-D-glucosamine + beta-D-galactosyl-1,3-(6-deoxy)-N-acetyl-D-galactosaminyl-benzyl -> ? (at high concentration inhibitory) [Kuhns 1993]; UDP-N-acetyl-D-glucosamine + beta-D-galactosyl-1,3-N-acetyl-D-galactosaminyl-benzyl -> UDP + beta-D-galactosyl-1,3-(N-acetyl-beta-D-glucosaminyl-1,6)-N-acetyl-D-galactosaminyl-benzyl (requirement for the 4- and 6-hydroxyls of N-acetyl-galactosamine and the hydroxyl of galactose in the acceptor substrate) [Kuhns 1993]; UDP-N-acetyl-D-glucosamine + beta-D-galactosyl-1,3-N-acetyl-D-galactosaminyl-R -> UDP + beta-D-galactosyl-1,3-(N-acetyl-beta-D-glucosaminyl-1,6)-N-acetyl-D-galactosaminyl-R (substrate specificity; product: i.e. core class 2) [Kuhns 1993, Schwientek 2000]; UDP-N-acetyl-D-glucosamine + beta-D-galactosyl-1,3-(6-deoxy)-N-acetyl-D-galactosaminyl-benzyl -> ? [Toki 1994]; UDP-N-acetyl-D-glucosamine + beta-D-galactosyl-1,3-N-acetyl-D-galactosaminyl-p-nitrophenyl -> UDP + beta-D-galactosyl-1,3-(N-acetyl-beta-D-glucosaminyl-1,6)-N-acetyl-D-galactosaminyl-p-nitrophenyl (inhibitory under UV-radiation) [Toki 1994]; UDP-N-acetyl-D-glucosamine + beta-D-galactosyl-1,3-N-acetyl-D-galactosaminyl-R -> UDP + beta-D-galactosyl-1,3-(N-acetyl-beta-D-glucosaminyl-1,6)-N-acetyl-D-galactosaminyl-R i.e. core class 2 [Toki 1997]; UDP-N-acetyl-D-glucosamine + beta-D-galactosyl-1,3-N-acetyl-D-galactosaminyl-R -> UDP + beta-D-galactosyl-1,3-(N-acetyl-beta-D-glucosaminyl-1,6)-N-acetyl-D-galactosaminyl-R (product: i.e. core class 2) [Nakamura 1998, Beum 1999]; attachment of UDPGlcNAc to serine or threonine residue [Beum 1999]; no activity human transferrin and IgG, N-acetylgalactosamine, core 3 substrates [Schwientek 2000]; UDP-N-acetyl-D-glucosamine + asialo-alpha1 acid glycoprotein -> ? (no activity) [Schwientek 2000]; UDP-N-acetyl-D-glucosamine + asialo-submaxillary mucin -> ? (low activity) [Schwientek 2000]; UDP-N-acetyl-D-glucosamine + asialo-submaxillary mucin -> ? (bovine asialo-submaxillary mucin) [Schwientek 2000]; UDP-N-acetyl-D-glucosamine + asialofetuin -> ? [Schwientek 2000]
Substrates and products in Homo sapiens: UDP-N-acetyl-D-glucosamine + asialoglycophorin A -> ? (best substrate) [Schwientek 2000]; UDP-N-acetyl-D-glucosamine + beta-D-galactosyl-1,3-N-acetyl-D-galactosaminyl-methylumbelliferyl -> UDP + beta-D-galactosyl-1,3-(N-acetyl-beta-D-glucosaminyl-1,6)-N-acetyl-D-galactosaminyl-methylumbelliferyl [Schwientek 2000]; UDP-N-acetyl-D-glucosamine + fetuin -> ? (no activity) [Schwientek 2000]; UDP-N-acetyl-D-glucosamine + beta-D-galactosyl-1,3-N-acetyl-D-galactosaminyl-R -> UDP + beta-D-galactosyl-1,3-(N-acetyl-beta-D-glucosaminyl-1,6)-N-acetyl-D-galactosaminyl-R (large scale preparation; product: i.e. core class 2) [Brockhausen 1991a]; the M isoform of C2GnT can form all mucin glycan beta1,6-branched structures, including core 2, core 4, and blood group I antigen. The L-isoform forms only core 2 structures [Beum 2005]; UDP-N-acetyl-D-glucosamine + Galbeta(1-3)GalNAcalpha-p-nitrophenol -> ? [Yang 2003]; UDP-N-acetyl-D-glucosamine + Galbeta1,3GalNAc-O-p-nitrophenyl -> ? [Prorok-Hamon 2005]; UDP-N-acetyl-D-glucosamine + Galbeta1,3GalNAcalpha1-p-nitrophenyl -> ? [Kikuchi 2005]; UDP-GlcNAc + (Galbeta1-3GalNAcalpha1-)TAGV -> UDP + (Galbeta1-3[GlcNAcbeta1-6]GalNAcalpha1-)TAGV (pH 7.0, 0.2 mM, 1250% activity) [Brockhausen 2009]; UDP-GlcNAc + 4-nitrophenyl 2-(acetylamino)-2-deoxy-3-O-beta-D-galactopyranosyl-alpha-D-galactopyranoside -> UDP + 4-nitrophenyl 2-(acetylamino)-2-deoxy-beta-D-glucopyranosyl-(1-6)-[beta-D-galactopyranosyl-(1-3)]-2-(acetylamino)-2-deoxy-alpha-D-galactopyranoside (pH 7.0, 0.2 mM, 100% activity) [Brockhausen 2009]; UDP-GlcNAc + Ac-G-(Galbeta1-3GalNAcalpha1-)TTTPIST-NH2 -> UDP + Ac-G-(Galbeta1-3[GlcNAcbeta1-6]GalNAcalpha1-)TTTPIST-NH2 (pH 7.0, 0.2 mM, 100% activity) [Brockhausen 2009]; UDP-GlcNAc + Ac-G-(Galbeta1->3GalNAcbeta1->)TTTPIST-NH2 -> UDP + Ac-G-(Galbeta1->3[Glcbeta1->6]GalNAcbeta1->)TTTPIST-NH2 (pH 7.0, 0.2 mM, 75% activity) [Brockhausen 2009]; UDP-GlcNAc + Ac-GT-(Galbeta1-3GalNAcalpha1-)TTPIST-NH2 -> UDP + Ac-GT-(Galbeta1-3[GlcNAcbeta1-6]GalNAcalpha1-)TTPIST-NH2 (pH 7.0, 0.2 mM, 100% activity) [Brockhausen 2009]; UDP-GlcNAc + Ac-GT-(Galbeta1->3GalNAcbeta1->)TTPIST-NH2 -> UDP + Ac-GT-(Galbeta1->3[Glcbeta1->6]GalNAcbeta1->)TTPIST-NH2 (pH 7.0, 0.2 mM, 150% activity) [Brockhausen 2009]; UDP-GlcNAc + Ac-GTT-(Galbeta1-3GalNAcalpha1-)TPIST-NH2 -> UDP + Ac-GTT-(Galbeta1-3[GlcNAcbeta1-6]GalNAcalpha1-)TPIST-NH2 (pH 7.0, 0.2 mM, 100% activity) [Brockhausen 2009]; UDP-GlcNAc + Ac-GTT-(Galbeta1->3GalNAcbeta1->)TPIST-NH2 -> UDP + Ac-GTT-(Galbeta1->3[Glcbeta1->6]GalNAcbeta1->)TPIST-NH2 (pH 7.0, 0.2 mM, 100% activity) [Brockhausen 2009]
Substrates and products in Homo sapiens: UDP-GlcNAc + Ac-P-(Galbeta1-3GalNAcalpha1-)TTTGIST-NH2 -> UDP + Ac-P-(Galbeta1-3[GlcNAcbeta1-6]GalNAcalpha1-)TTTGIST-NH2 (pH 7.0, 0.2 mM, 50% activity) [Brockhausen 2009]; UDP-GlcNAc + Ac-P-(Galbeta1-3GalNAcalpha1-)TTTPIST-NH2 -> UDP + Ac-P-(Galbeta1-3[GlcNAcbeta1-6]GalNAcalpha1-)TTTPIST-NH2 (pH 7.0, 0.2 mM, 100% activity) [Brockhausen 2009]; UDP-GlcNAc + Ac-P-(Galbeta1->3GalNAcbeta1->)TTTGIST-NH2 -> UDP + Ac-P-(Galbeta1->3[GlcNAcbeta1->6]GalNAcbeta1->)TTTGIST-NH2 (pH 7.0, 0.2 mM, 200% activity) [Brockhausen 2009]; UDP-GlcNAc + Ac-P-(Galbeta1->3GalNAcbeta1->)TTTPIST-NH2 -> UDP + Ac-P-(Galbeta1->3[Glcbeta1->6]GalNAcbeta1->)TTTPIST-NH2 (pH 7.0, 0.2 mM, 175% activity) [Brockhausen 2009]; UDP-GlcNAc + Ac-PT-(Galbeta1-3GalNAcalpha1-)TTGIST-NH2 -> UDP + Ac-PT-(Galbeta1-3[GlcNAcbeta1-6]GalNAcalpha1-)TTGIST-NH2 (pH 7.0, 0.2 mM, 300% activity) [Brockhausen 2009]; UDP-GlcNAc + Ac-PT-(Galbeta1-3GalNAcalpha1-)TTPIST-NH2 -> UDP + Ac-PT-(Galbeta1-3[GlcNAcbeta1-6]GalNAcalpha1-)TTPIST-NH2 (pH 7.0, 0.2 mM, 200% activity) [Brockhausen 2009]; UDP-GlcNAc + Ac-PT-(Galbeta1->3GalNAcbeta1->)TTGIST-NH2 -> UDP + Ac-PT-(Galbeta1->3[Glcbeta1->6]GalNAcbeta1->)TTGIST-NH2 (pH 7.0, 0.2 mM, 95% activity) [Brockhausen 2009]; UDP-GlcNAc + Ac-PT-(Galbeta1->3GalNAcbeta1->)TTPIST-NH2 -> UDP + Ac-PT-(Galbeta1->3[GlcNAcbeta1->6]GalNAcbeta1->)TTPIST-NH2 (pH 7.0, 0.2 mM, 185% activity) [Brockhausen 2009]; UDP-GlcNAc + Ac-PTT-(Galbeta1-3GalNAcalpha1-)TGIST-NH2 -> UDP + Ac-PTT-(Galbeta1-3[GlcNAcbeta1-6]GalNAcalpha1-)TGIST-NH2 (pH 7.0, 0.2 mM, 200% activity) [Brockhausen 2009]; UDP-GlcNAc + Ac-PTT-(Galbeta1-3GalNAcalpha1-)TPIST-NH2 -> UDP + Ac-PTT-(Galbeta1-3[GlcNAcbeta1-6]GalNAcalpha1-)TPIST-NH2 (pH 7.0, 0.2 mM, 100% activity) [Brockhausen 2009]; UDP-GlcNAc + Ac-PTT-(Galbeta1->3GalNAcbeta1->)TPIST-NH2 -> UDP + Ac-PTT-(Galbeta1->3[GlcNAcbeta1->6]GalNAcbeta1->)TPIST-NH2 (pH 7.0, 0.2 mM, 10% activity) [Brockhausen 2009]; UDP-GlcNAc + AP-(Galbeta1-3GalNAcalpha1-)TSS -> UDP + AP-(Galbeta1-3[GlcNAcbeta1-6]GalNAcalpha1-)TSS (pH 7.0, 0.2 mM, 250% activity) [Brockhausen 2009]; UDP-GlcNAc + T-(Galbeta1-3GalNAcalpha1-)TTVTPTPTG -> UDP + T-(Galbeta1-3[GlcNAcbeta1-6]GalNAcalpha1-)TTVTPTPTG (pH 7.0, 0.2 mM, 75% activity) [Brockhausen 2009]; UDP-GlcNAc + TT-(Galbeta1-3GalNAcalpha1-)TVTPTPTG -> UDP + TT-(Galbeta1-3[GlcNAcbeta1-6]GalNAcalpha1-)TVTPTPTG (pH 7.0, 0.2 mM, 75% activity) [Brockhausen 2009]; UDP-GlcNAc + TTTV -(Galbeta1-3GalNAcalpha1-)TPTPTG -> UDP + TTTV -(Galbeta1-3[GlcNAcbeta1-6]GalNAcalpha1-)TPTPTG (pH 7.0, 0.2 mM, 75% activity) [Brockhausen 2009]
Substrates and products in Homo sapiens: UDP-GlcNAc + TTTVTP-(Galbeta1-3GalNAcalpha1-)TPTG -> UDP + TTTVTP-(Galbeta1-3[GlcNAcbeta1-6]GalNAcalpha1-)TPTG (pH 7.0, 0.2 mM, 50% activity) [Brockhausen 2009]; UDP-N-acetyl-alpha-D-glucosamine + beta-D-galactosyl-(1->3)-N-acetyl-alpha-D-galactosaminyl-R -> UDP + beta-D-galactosyl-(1->3)-[N-acetyl-beta-D-glucosaminyl-(1->6)]-N-acetyl-alpha-D-galactosaminyl-R [Rao 2016]; KRT1 binds the biotinylated CT peptide MVQWKRL of C2GnT-M isozyme [Petrosyan 2015]; UDP-N-acetyl-alpha-D-glucosamine + O3-[beta-D-galactosyl-(1->3)-N-acetyl-alpha-D-galactosaminyl]-L-seryl/threonyl-[protein] -> UDP + O3-(beta-D-galactosyl-(1->3)-[N-acetyl-beta-D-glucosaminyl-(1->6)]-N-acetyl-alpha-D-galactosaminyl)-L-seryl/threonyl-[protein] [Sumardika 2018]
Metals and ions in Homo sapiens: Mn2+ (slight stimulation, 5 mM, inhibits at higher concentration) [Schachter 1989]; stimulation by divalent cations [Kuhns 1993]; Mn2+ (not required) [Brockhausen 1991a]; no requirement for metal ions [Yang 2003]
Activators (+) in Homo sapiens: Triton X-100 (activation, 0.1% v/v) [Schachter 1989]; 2-mercaptoethanol (stimulates up to 20fold) [Yang 2003]; dithiothreitol (stimulates up to 20fold) [Yang 2003]
Inhibitors (-) in Homo sapiens: Mn2+ [Schachter 1989]; beta-D-galactosyl-1,3-(6-deoxy)-N-acetyl-D-galactosaminyl-benzyl (high concentration) [Kuhns 1993]; Cu2+ [Kuhns 1993]; beta-D-galactosyl-1,3-N-acetyl-D-galactosaminyl-p-nitrophenyl (and other nitrophenyl-sugar-derivatives; strong inhibition under UV-radiation at 350 nm, specific for substrate binding site, preincubation with beta-D-galactosyl-1,3-N-acetyl-D-galactosaminyl-benzyl partially protects) [Toki 1994]; substrate analogues lacking the 6-hydroxyl of the N-acetylgalactosamine (weak) [Toki 1994]; tunicamycin inactivation; prevents secretion of recombinant enzyme from Sf9 cells [Toki 1997]; 12-O-tetradecanoylphorbol-13-acetate (about 10fold decreased activity, down-regulation of native enzyme in KM3 leukemia cell line, but not of the recombinant enzyme; i.e. TPA) [Nakamura 1998]; 5,5'-dithiobis-2-nitrobenzoic acid (inactivation is partially prevented by prior addition of donor or acceptor substrate and by sulfhydryl reducing agents. 1 mM inhibits 94%) [Yang 2003]; diethyldicarbonate (0.2 mM, 74% inhibition) [Yang 2003]; Hydroxyphenylglyoxal (19% inhibition at 0.25 mM, complete inhibition at 5-10 mM) [Yang 2003]; iodoacetate (0.2 mM inhibits the enzyme 70%) [Yang 2003]; enzyme is fully active in presence of 5 mM EDTA [Yang 2003]; N-bromosuccinimide (5 mM, complete inhibition) [Yang 2003]; NEM (inactivation is partially prevented by prior addition of donor or acceptor substrate and by sulfhydryl reducing agents. 0.2 mM inhibits 42%) [Yang 2003]; talniflumate (selectively binds to enzyme GCNT3 via three notable hydrogen bonds between talniflumate and GCNT3. Synthesis and in silico small molecular docking simulation, overview) [Rao 2016]; talniflumate (a specific inhibitor of GCNT3) [Sumardika 2018]
Ki in Homo sapiens: 0.95 mM for beta-D-galactosyl-1,3-(6-deoxy)-N-acetyl-D-galactosaminyl-benzyl (AML cells) [Kuhns 1993]; 1.5 mM for beta-D-galactosyl-1,3-(6-deoxy)-N-acetyl-D-galactosaminyl-benzyl (colon) [Kuhns 1993]; 2.5 mM for beta-D-galactosyl-1,3-(6-deoxy)-N-acetyl-D-galactosaminyl-benzyl (CML cells) [Kuhns 1993]
KM in Homo sapiens: 1 mM for UDP-N-acetyl-D-glucosamine [Schachter 1989]; 5.2 mM for porcine submaxillary mucin polypeptide [Schachter 1989]; 0.6 mM for beta-D-galactosyl-1,3-N-acetyl-D-galactosaminyl-p-nitrophenyl (AML cell line) [Kuhns 1993]; 0.8 mM for beta-D-galactosyl-1,3-N-acetyl-alpha-D-galactosaminyl-benzyl (AML cell line) [Kuhns 1993]; 1.4 mM for beta-D-galactosyl-1,3-N-acetyl-alpha-D-galactosaminyl-benzyl (colon) [Kuhns 1993]; 2 mM for beta-D-galactosyl-1,3-N-acetyl-D-galactosaminyl-o-nitrophenyl (AML cell line) [Kuhns 1993]; 3.3 mM for 3-deoxy-beta-D-galactosyl-1,3-N-acetyl-D-galactosaminyl-benzyl (AML cell line) [Kuhns 1993]; 4.5 mM for 3-deoxy-beta-D-galactosyl-1,3-N-acetyl-D-galactosaminyl-benzyl (colon) [Kuhns 1993]; 6.7 mM for 4-deoxy-beta-D-galactosyl-1,3-N-acetyl-D-galactosaminyl-benzyl (AML cell line) [Kuhns 1993]; 10 mM for beta-D-galactosyl-1,3-N-acetyl-D-galactosaminyl-phenyl (AML cell line) [Kuhns 1993]; 10 mM for 4-deoxy-beta-D-galactosyl-1,3-N-acetyl-D-galactosaminyl-benzyl (colon) [Kuhns 1993]; 21 mM for beta-D-galactosyl-1,3-(6-deoxy)-N-acetyl-D-galactosaminyl-benzyl (colon) [Kuhns 1993]; 29 mM for beta-D-galactosyl-1,3-(6-deoxy)-N-acetyl-D-galactosaminyl-benzyl (AML cells) [Kuhns 1993]; 37 mM for beta-D-galactosyl-1,3-(6-deoxy)-N-acetyl-D-galactosaminyl-benzyl (CML cells) [Kuhns 1993]; 0.36 mM for beta-D-galactosyl-1,3-N-acetyl-D-galactosaminyl-benzyl (undifferentiated CaCo-2, colonic adenocarcinoma, cells) [Brockhausen 1991b]; 0.43 mM for beta-D-galactosyl-1,3-N-acetyl-D-galactosaminyl-benzyl (CaCo-2, colonic adenocarcinoma, cells differentiated to enterocytes) [Brockhausen 1991b]; 1.1 mM for Galbeta(1-3)GalNAcalpha-p-nitrophenol (pH 7, 37°C, wild-type enzyme) [Yang 2003]; 1.6 mM for Galbeta(1-3)GalNAcalpha-p-nitrophenol (pH 7, 37°C, mutant enzyme C217S) [Yang 2003]; 1.9 mM for UDP-N-acetyl-D-glucosamine (pH 7, 37°C, wild-type enzyme) [Yang 2003]; 5.6 mM for UDP-N-acetyl-D-glucosamine (pH 7, 37°C, mutant enzyme C217S) [Yang 2003]
Specific activity in Homo sapiens: 0.000013 µmol/min/mg (unstimulated normal T-lymphocytes) [Higgins 1991]; 0.00004 µmol/min/mg (EBV B-cell line from healthy individuals) [Higgins 1991]; overview: enzyme activities with several substrates [Kuhns 1993]; 0.0000056 µmol/min/mg (untreated recombinant KM3 leukemia cell line) [Nakamura 1998]; 0.00067 µmol/min/mg (recombinant enzyme in Panc1-MUC1 cells) [Beum 1999]; 0.0000048 µmol/min/mg (normal granulocytes) [Brockhausen 1991a]; 0.00002 µmol/min/mg (CML granulocytes) [Brockhausen 1991a]; 0.000087 µmol/min/mg (AML cells) [Brockhausen 1991a]; 0.00015 µmol/min/mg (undifferentiated CaCo-2, colonic adenocarcinoma, cells) [Brockhausen 1991b]; 0.00034 µmol/min/mg (CaCo-2, colonic adenocarcinoma, cells differentiated to enterocytes) [Brockhausen 1991b]
Function in Homo sapiens: malfunction (higher presence of the enzyme in higher stages of testicular germ cell tumors, promotes aggressive behavior of cancer cells) [Hatakeyama 2010]; malfunction (GCNT1-overexpressing cells produce a significantly larger amount of growth factors when cocultured with prostate stromal cells compared with GCNT1-knocked down cells and form larger tumors) [Sato 2016]; metabolism (the enzyme is involved in the biosynthetic pathways for core2 O-glycans, overview. The core1 structure is converted to branched core2 structure (Core2) by GCNT1, GCNT3, and GCNT4) [Sato 2016]; physiological function (core 2 beta-1, 6-N-acetylglucosaminyltransferase-1 (GCNT1) is a key enzyme that forms core 2 branched O-glycans. GCNT1 expression is correlated with D'Amico's recurrence risk classification. GCNT1-negative tumors are associated with significantly better prostate-specific antigen (PSA)-free survival compared with GCNT1-positive tumors. GCNT1 expression status is an independent risk factor for PSA recurrence after radical prostatectomy) [Sato 2016]; malfunction (aberrant GCNT3 expression is associated with increased mucin production, aggressive tumorigenesis, and reduced patient survival, and CRISPR-mediated knockout of GCNT3 in pancreatic cancer cells reduces proliferation and spheroid formation. Inhibitor talniflumate alone and in combination with low-dose gefitinib reduced GCNT3 expression, leading to the disrupted production of mucins in vivo and in vitro) [Rao 2016]; physiological function (the mucin-synthesizing core 2 beta-1,6 N-acetylglucosaminyltransferase (GCNT3/C2GNT) plays a significant role in mucin biosynthesis. Correlation between GCNT3 expression and patient survival in human pancreatic cancer) [Rao 2016]; physiological function (the isozyme shows tumour suppressor properties, together with a role of mucin production in chemotherapy sensitivity in pancreatic cancer) [Gonzalez-Vallinas 2015]; physiological function (C2GnT1 synthesizes the core 2 branching structure by catalysing the transfer of GlcNAc from UDP-GlcNAc with a beta1,6-linkage to GalNAc of the core 1 chain. On this core 2 branch, several tumour-associated carbohydrate structures, such as sLex and sLea, are synthesized. The enzyme may be associated with the biological aggressiveness of tumour cells, relationship between the expression of C2GnT1 and clinicopathological parameters of patients with endometrial carcinoma, overview) [Miyamoto 2013]; malfunction (loss of C2GnT-M leads to development of colitis and colon cancer. Knockdown of KRT1 by siRNA does not affect Golgi morphology but leaves C2GnT-M outside of the Golgi, resulting in the formation of sialyl-T antigen) [Petrosyan 2015]

References:
[Schachter 1989] Schachter, H.; Brockhausen, I.; Hull, E. High-performance liquid chromatography assays for N-acetylglucosaminyltransferases involved in N- and O-glycan synthesis (1989), Methods Enzymol., 179, 351-397.
[Higgins 1991] Higgins, E.A.; Siminovitch, K.A.; Zhuang, D.; Brockhausen, I.; Dennis, J.W. Aberrant O-linked oligosaccharide biosynthesis in lymphocytes and platelets from patients with the Wiskott-Aldrich syndrome (1991), J. Biol. Chem., 266, 6280-6290.
[Kuhns 1993] Kuhns, W.; Rutz, V.; Paulsen, H.; Matta, K.L.; Baker, M.A.; Barner, M.; Granovsky, M.; Brockhausen, I. Processing O-glycan core 1, Galb1-3GalNAca-R. Specificities of core 2, UDP-GlcNAc: Galbeta1-3GalNAc-R(GlcNAc to GalNAc) beta6-N-acetylglucosaminyltransferase and CMP-sialic acid: Galbeta1-3GalNAc-R alpha3-sialyltransferase (1993), Glycoconjugate J., 10, 381-394.
[Vavasseur 1995] Vavasseur, F.; Yang, J.M.; Dole, K.; Paulsen, H.; Brockhausen, I. Synthesis of O-glycan core 3: characterization of UDP-GlcNAc:GalNAc-R beta3-N-acetyl-glucosaminyltransferase activity from colonic mucosal tissues and lack of the activity in human cancer cell lines (1995), Glycobiology, 5, 351-357.
[Toki 1994] Toki, D.; Granovsky, M.A.; Reck, F.; Kuhns, W.; Baker, M.A.; Matta, K.L.; Brockhausen, I. Inhibition of UDP-GlcNAc:Gal beta 1-3GalNAc-R (GlcNAc to GalNAc) beta 6-N-acetylglucosaminyltransferase from acute myeloid leukaemia cells by photoreactive nitrophenyl substrate derivatives (1994), Biochem. Biophys. Res. Commun., 198, 417-423.
[Toki 1997] Toki, D.; Sarkar, M.; Yip, B.; Reck, F.; Joziasse, D.; Fukuda, M.; Schachter, H.; Brockhausen, I. Expression of stable human O-glycan core 2 beta-1,6-N-acetylglycosaminyltransferase in Sf9 insect cells (1997), Biochem. J., 325, 63-69.
[Nakamura 1998] Nakamura, M.; Kudo, T.; Narimatsu, H.; Furukawa, Y.; Kikuchi, J.; Asakura, S.; Yang, W.; Iwase, S.; Hatake, K.; Miura, Y. Single glycosyltransferase, core 2 beta1-6-N-acetylglucosaminyltransferase, regulates cell surface sialyl-Lex expression level in human pre-B lymphocytic leukemia cell line KM3 treated with phorbolester (1998), J. Biol. Chem., 273, 26779-26789.
[Beum 1999] Beum, P.V.; Singh, J.; Burdick, M.; Hollingsworth, M.A.; Cheng, P.W. Expression of core 2 beta-1,6-N-acetylglucosaminyltransferase in a human pancreatic cancer cell line results in altered expression of MUC1 tumor-associated epitopes (1999), J. Biol. Chem., 274, 24641-24648.
[Schwientek 2000] Schwientek, T.; Yeh, J.C.; Levery, S.B.; Keck, B.; Merkx, G.; Van Kessel, A.G.; Fukuda, M.; Clausen, H. Control of O-glycan branch formation: molecular cloning and characterization of a novel thymus-associated core 2 beta1,6-N-acetylglucosaminyltransferase (2000), J. Biol. Chem., 275, 11106-11113.
[Brockhausen 1991a] Brockhausen, I.; Kuhns, W.; Schachter, H.; Matta K.L.; Sutherland, D.R.; Baker, M.A. Biosynthesis of O-glycans in leukocytes from normal donors and from patients with leukemia: increase in O-glycan core 2 UDP-GlcNAc:Galbeta3GalNAcalpha-R (GlcNAc to GalNAc) beta(1,6)-N-acetylglucosaminyltransferase in leikemic cells (1991), Cancer Res., 51, 1257-1263.
[Brockhausen 1991b] Brockhausen, I.; Romero, P.A.; Herscovics, A. Glycosyltransferase changes upon differentiation of CaCo-2 human colonic adenocarcinoma cells (1991), Cancer Res., 51, 3136-3142.
[Beum 2005] Beum, P.V.; Basma, H.; Bastola, D.R.; Cheng, P.W. Mucin biosynthesis: upregulation of core 2 beta 1,6 N-acetylglucosaminyltransferase by retinoic acid and Th2 cytokines in a human airway epithelial cell line (2005), Am. J. Physiol., 288, L116-124.
[Yang 2003] Yang, X.; Qin, W.; Lehotay, M.; Toki, D.; Dennis, P.; Schutzbach, J.S.; Brockhausen, I. Soluble human core 2 beta6-N-acetylglucosaminyltransferase C2GnT1 requires its conserved cysteine residues for full activity (2003), Biochim. Biophys. Acta, 1648, 62-74.
[Prorok-Hamon 2005] Prorok-Hamon, M.; Notel, F.; Mathieu, S.; Langlet, C.; Fukuda, M.; El-Battari, A. N-glycans of core2 beta(1,6)-N-acetylglucosaminyltransferase-I (C2GnT-I) but not those of alpha(1,3)-fucosyltransferase-VII (FucT-VII) are required for the synthesis of functional P-selectin glycoprotein ligand-1 (PSGL-1): effects on P-, L- and E-selectin (2005), Biochem. J., 391, 491-502.
[Ben-Mahmud 2006] Ben-Mahmud, B.M.; Chan, W.H.; Abdulahad, R.M.; Datti, A.; Orlacchio, A.; Kohner, E.M.; Chibber, R. Clinical validation of a link between TNF-alpha and the glycosylation enzyme core 2 GlcNAc-T and the relationship of this link to diabetic retinopathy (2006), Diabetologia, 49, 2185-2191.
[Hagisawa 2005] Hagisawa, S.; Ohyama, C.; Takahashi, T.; Endoh, M.; Moriya, T.; Nakayama, J.; Arai, Y.; Fukuda, M. Expression of core 2 beta1,6-N-acetylglucosaminyltransferase facilitates prostate cancer progression (2005), Glycobiology, 15, 1016-1024.
[Falkenberg 2007] Falkenberg, V.R.; Fregien, N. Control of core 2 beta1,6 N-acetylglucosaminyltransferase-I transcription by Sp1 in lymphocytes and epithelial cells (2007), Glycoconj. J., 24, 511-519.
[Kikuchi 2005] Kikuchi, J.; Ozaki, H.; Nonomura, C.; Shinohara, H.; Iguchi, S.; Nojiri, H.; Hamada, H.; Kiuchi, A.; Nakamura, M. Transfection of antisense core 2 beta1,6-N-acetylglucosaminyltransferase-1 cDNA suppresses selectin ligand expression and tissue infiltration of B-cell precursor leukemia cells (2005), Leukemia, 19, 1934-1940.
[Valenzuela 2007] Valenzuela, H.F.; Pace, K.E.; Cabrera, P.V.; White, R.; Porvari, K.; Kaija, H.; Vihko, P.; Baum, L.G. O-glycosylation regulates LNCaP prostate cancer cell susceptibility to apoptosis induced by galectin-1 (2007), Cancer Res., 67, 6155-6162.
[Julien 2007] Julien, S.; Grimshaw, M.J.; Sutton-Smith, M.; Coleman, J.; Morris, H.R.; Dell, A.; Taylor-Papadimitriou, J.; Burchell, J.M. Sialyl-Lewis(x) on P-selectin glycoprotein ligand-1 is regulated during differentiation and maturation of dendritic cells: a mechanism involving the glycosyltransferases C2GnT1 and ST3Gal I (2007), J. Immunol., 179, 5701-5710.
[Brockhausen 2009] Brockhausen, I.; Dowler, T.; Paulsen, H. Site directed processing: role of amino acid sequences and glycosylation of acceptor glycopeptides in the assembly of extended mucin type O-glycan core 2 (2009), Biochim. Biophys. Acta, 1790, 1244-1257.
[Hatakeyama 2010] Hatakeyama, S.; Kyan, A.; Yamamoto, H.; Okamoto, A.; Sugiyama, N.; Suzuki, Y.; Yoneyama, T.; Hashimoto, Y.; Koie, T.; Yamada, S.; Saito, H.; Arai, Y.; Fukuda, M.; Ohyama, C. Core 2 N-acetylglucosaminyltransferase-1 expression induces aggressive potential of testicular germ cell tumor (2010), Int. J. Cancer, 127, 10521-10529.
[Sato 2016] Sato, T.; Yoneyama, T.; Tobisawa, Y.; Hatakeyama, S.; Yamamoto, H.; Kojima, Y.; Mikami, J.; Mori, K.; Hashimoto, Y.; Koie, T.; Ohyama, C. Core 2 beta-1, 6-N-acetylglucosaminyltransferase-1 expression in prostate biopsy specimen is an indicator of prostate cancer aggressiveness (2016), Biochem. Biophys. Res. Commun., 470, 150-156.
[Rao 2016] Rao, C.; Janakiram, N.; Madka, V.; Kumar, G.; Scott, E.; Pathuri, G.; Bryant, T.; Kutche, H.; Zhang, Y.; Biddick, L.; Gali, H.; Zhao, Y.; Lightfoot, S.; Mohammed, A. Small-molecule inhibition of GCNT3 disrupts mucin biosynthesis and malignant cellular behaviors in pancreatic cancer (2016), Cancer Res., 76, 1965-1974.
[Gonzalez-Vallinas 2015] Gonzalez-Vallinas, M.; Vargas, T.; Moreno-Rubio, J.; Molina, S.; Herranz, J.; Cejas, P.; Burgos, E.; Aguayo, C.; Custodio, A.; Reglero, G.; Feliu, J.; Ramirez de Molina, A. Clinical relevance of the differential expression of the glycosyltransferase gene GCNT3 in colon cancer (2015), Eur. J. Cancer, 51, 1-8.
[Miyamoto 2013] Miyamoto, T.; Suzuki, A.; Asaka, R.; Ishikawa, K.; Yamada, Y.; Kobara, H.; Nakayama, J.; Shiozawa, T. Immunohistochemical expression of core 2 beta1,6-N-acetylglucosaminyl transferase 1 (C2GnT1) in endometrioid-type endometrial carcinoma: a novel potential prognostic factor (2013), Histopathology, 62, 986-993.
[Petrosyan 2015] Petrosyan, A.; Ali, M.F.; Cheng, P.W. Keratin 1 plays a critical role in Golgi localization of core 2 N-acetylglucosaminyltransferase M via interaction with its cytoplasmic tail (2015), J. Biol. Chem., 290, 6256-6269.
[Liu 2015] Liu, J.; Jin, C.; Cherian, R.M.; Karlsson, N.G.; Holgersson, J. O-glycan repertoires on a mucin-type reporter protein expressed in CHO cell pools transiently transfected with O-glycan core enzyme cDNAs (2015), J. Biotechnol., 199, 77-89.
[Kojima 2015] Kojima, Y.; Yoneyama, T.; Hatakeyama, S.; Mikami, J.; Sato, T.; Mori, K.; Hashimoto, Y.; Koie, T.; Ohyama, C.; Fukuda, M.; Tobisawa, Y. Detection of core2 beta-1,6-N-acetylglucosaminyltransferase in post-digital rectal examination urine is a reliable indicator for extracapsular extension of prostate cancer (2015), PLoS ONE, 10, e0138520.
[Tseng 2017] Tseng, T.H.; Lin, T.W.; Chen, C.Y.; Chen, C.H.; Lin, J.L.; Hsu, T.L.; Wong, C.H. Substrate preference and interplay of fucosyltransferase 8 and N-acetylglucosaminyltransferases (2017), J. Am. Chem. Soc., 139, 9431-9434 .
[Mardahl 2016] Mardahl, M.; Schroeter, M.F.; Engelbert, D.; Pink, M.; Sperandio, M.; Hamann, A.; Syrbe, U. Core 2 beta1,6-N-acetylglucosaminyltransferase-I, crucial for P-selectin ligand expression is controlled by a distal enhancer regulated by STAT4 and T-bet in CD4+ T helper cells 1 (2016), Mol. Immunol., 77, 132-140 .
[Sumardika 2018] Sumardika, I.W.; Youyi, C.; Kondo, E.; Inoue, Y.; Ruma, I.M.W.; Murata, H.; Kinoshita, R.; Yamamoto, K.I.; Tomida, S.; Shien, K.; Sato, H.; Yamauchi, A.; Futami, J.; Putranto, E.W.; Hibino, T.; Toyooka, S.; Nishibori, M.; Sakaguchi, M. beta-1,3-Galactosyl-O-glycosyl-glycoprotein beta-1,6-N-acetylglucosaminyltransferase 3 increases MCAM stability, which enhances S100A8/A9-mediated cancer motility (2018), Oncol. Res., 26, 431-444 .
[Fernandez 2018] Fernandez, L.P.; Sanchez-Martinez, R.; Vargas, T.; Herranz, J.; Martin-Hernandez, R.; Mendiola, M.; Hardisson, D.; Reglero, G.; Feliu, J.; Redondo, A.; Ramirez de Molina, A. The role of glycosyltransferase enzyme GCNT3 in colon and ovarian cancer prognosis and chemoresistance (2018), Sci. Rep., 8, 8485 .
[Liu 2020] Liu, J.; Zhang, Y.; Liu, W.; Zhang, Q.; Xiao, H.; Song, H.; Luo, B. MiR-BART1-5p targets core 2beta-1,6-acetylglucosaminyltransferase GCNT3 to inhibit cell proliferation and migration in EBV-associated gastric cancer (2020), Virology, 541, 63-74 .